Pathway figure: KEGG pathway: map04064
Paper: Advances in Pharmacological Actions and Mechanisms of Flavonoids from Traditional Chinese Medicine in Treating Chronic Obstructive Pulmonary Disease. Yang Yang, et al. Evid Based Complement Alternat Med. 2020;2020:8871105. PMC7790571, F3
Automatic matches of the figure's words to Homo sapiens gene names (unchecked): LAT, ATM, BLNK, BCR, LYN, XIAP, TRADD, CYLD, EDAR, TRIM25, MT-CO2, TIRAP, MIP, NGF, LTA, LTB, RELB
